ZSWIM8 (Homo sapiens): relations recorded in Comparative Toxicogenomics Database

ZSWIM8 is affected by 17beta-hydroxy-5alpha-androstan-3-one [PMID 29581250]; FR900359 [PMID 37730182]; N(alpha)-methyl-L-tryptophan [PMID 31054353]; Resveratrol [PMID 19167446, 23557933]; aristolochic acid A [PMID 33212167]; bis(2-chloroethyl) sulfide [PMID 25102026]; bisphenol A [PMID 25047013, 31601247, 33296240]; coumestrol [PMID 19167446]; diuron [PMID 35967413]; doxorubicin [PMID 29803840]; folic acid [PMID 21867686]; formaldehyde [PMID 27905399]; ozone [PMID 35430440]; urethane [PMID 28818685]; valproic acid [PMID 23179753, 25979313, 28001369].